Reaction: 3-(6-O-alpha-D-galactosyl-beta-D-Galactosyl)-sn-glycerol (MNXM1092851) + 2 (9Z)-hexadecenoate (MNXM1107900) = Digalactosyl-diacylglycerol(n-C16 1) (MNXM147087) + 2 H2O (WATER)
Not balanced or not checked.

The same reaction in each source database:
- BiGG: 2 H+ + 2 Hexadecenoate (n-C16:1) + 3-(6-O-alpha-D-galactosyl-beta-D-Galactosyl)-sn-glycerol = 2 H2O H2O + Digalactosyl-diacylglycerol(n-C16 1)

Names: Galactolipid acylhydrolase (DGDG)(16:1(9Z)/16:1(9Z))

Source identifiers: BiGG DGDGH_HDE_HDE_h
MetaNetX MNXR155757
